Multimodal pathological seed propagation mechanisms
Bridging prion biology and Alzheimer’s disease: from pathogenic seeds to precision therapeutics. Wenjin Wang, et al. Front Mol Neurosci. 2025;18(NA). PMC12586117, F5

Multimodal pathological seed propagation mechanisms. This figure illustrates three primary mechanisms of pathological seed propagation: (A) exosome pathway: the ESCRT complex mediates the maturation of MVBs, with nSMase2 playing a key role in exosome release, and Rab27a regulates exosome transport; (B) tunneling nanotubes (TNTs): cargo, including α-synuclein aggregates and mitochondria, is transported through TNTs, driven by F-actin filaments; (C) synaptic transmission: amyloid-β fibrils propagate in the synaptic cleft, interacting with SV2A, and influencing the postsynaptic membrane. These pathways highlight the prion-like mechanisms involved in Alzheimer’s disease, providing insight into the spread of pathological seeds within neuronal networks. Created in BioRender. Wang, W. (2025) https://BioRender.com/p7ji4d7

Text mining of the figure suggests these Homo sapiens genes: IL1B, SV2A, RAB27A
